ginsenoside degradation I

Organisms with evidence: Terrabacter ginsenosidimutans
Source: MetaCyc
The source copy stores no step order; order and directions below are inferred from shared metabolites.

Identifier: PWY-6411
Pathway class: Ginsenoside Degradation
Expected taxonomic range: stramenopiles; Fungi

Steps:
1. ginsenoside Rb1 + H2O => ginsenoside Rd + D-glucopyranose (EC 3.2.1.195; RXN-11132)
   enzyme: ginsenoside Rb1 20-O-β-D-(1→6)-glucose-hydrolase, gene not recorded (protein ginsenosidase monomer)
   enzyme: ginsenoside Rb1 20-O-glucosidase, gene not recorded (protein 20-O-multi-glycoside ginsenosidase); activated by Ca2+, Mg2+
   enzyme: ginsenoside Rb1 20-O-β-glucosidase, gene not recorded (protein ginsenoside Rb1 β- glucosidase)
   enzyme: ginsenoside Rb1 20-glucosidase, gene not recorded (protein ginsenosidase type II monomer)
2. ginsenoside Rd + H2O => ginsenoside F2 + D-glucopyranose (EC 3.2.1.193; RXN-11133)
   enzyme: ginsenoside Rd 3-O-glucosidase [Terrabacter ginsenosidimutans], encoded by bgpA (D2KAT1); inhibited by Hg2+
   enzyme: ginsenoside Rd 3-O-β-glucosidase, gene not recorded (protein ginsenosidase type I)
   enzyme: ginsenoside Rd 3-glucosydase, gene not recorded (protein ginsenosidase type II monomer)
   enzyme: ginsenoside Rd 3-O-β-D-(1→2)-glucose-hydrolase, gene not recorded (protein 3-O-β-D-(1→2)-glucose-hydrolyzing ginsenosidase)
3. ginsenoside Rb1 + H2O => gypenoside XVII + D-glucopyranose (RXN-14621)
   enzyme: ginsenoside Rb1 3-O-β-D-(1→2)-glucose-hydrolase, gene not recorded (protein 3-O-β-D-(1→2)-glucose-hydrolyzing ginsenosidase)
   enzyme: ginsenoside Rb1 3-O-glucosidase [Terrabacter ginsenosidimutans], encoded by bgpA (D2KAT1); inhibited by Hg2+
4. gypenoside XVII + H2O => ginsenoside F2 + D-glucopyranose (EC 3.2.1.195; RXN-14723)
   enzyme: gypenoside XVII 20-O-β-D-(1→6)-glucose-hydrolase, gene not recorded (protein ginsenosidase monomer)

Genes (1): bgpA
